Three pathways of complement activation
Current Understanding of the Role of Complement in IgA Nephropathy. Nicolas Maillard, et al. J Am Soc Nephrol. 2015 Jul;26(7):1503-1512. PMC4483595, Figure 1

Three pathways of complement activation. The classical pathway is triggered by IgG– and/or IgM–containing immune complexes. The alternative pathway is constantly initiated by spontaneous hydrolysis of C3 [C3b(H2O)] that is efficiently powered by the covalent attachment of C3b on an activating surface. The lectin pathway requires a particular sugar moiety pattern (N-acetylglucosamine [GlcNAc]) to be recognized and bound by MBL, leading to a classical pathway–like activation cascade. Each pathway leads to formation of a C3 convertase. The addition of C3b to the C3 convertase creates a C5 convertase that, in turn, triggers the assembly of the membrane attack complex (C5b-9), which is also known as the terminal pathway complete complex. Regulatory factors are in red. CR1, complement receptor 1; FD, factor D; MAC, membrane attack complex; MCP, membrane cofactor protein; P, properdin.

Text mining of the figure suggests these Homo sapiens genes: MASP1, CR1, FH, C4A, C2, C3, C5, C6, C7, C9, CD59
